Pyridoxal 5'-phosphate salvage in Vibrio cholerae serotype O1 (strain ATCC 39541 / Classical Ogawa 395 / O395)

Class: Cofactor metabolism

Sub-pathway: pyridoxal 5'-phosphate from pyridoxamine 5'-phosphate
Step 1 of 1: Pyridoxine/pyridoxamine 5'-phosphate oxidase, gene pdxH (VC0395_0163), UniProt A5F176, EC 1.4.3.5
  pyridoxamine 5'-phosphate + O2 + H2O = pyridoxal 5'-phosphate + H2O2 + NH4(+) [RHEA:15817]
  pyridoxine 5'-phosphate + O2 = pyridoxal 5'-phosphate + H2O2 [RHEA:15149]
  Cofactors: FMN
  Evidence for the pathway: by sequence model

Sub-pathway: pyridoxal 5'-phosphate from pyridoxine 5'-phosphate
Step 1 of 1: Pyridoxine/pyridoxamine 5'-phosphate oxidase, gene pdxH (VC0395_0163), UniProt A5F176, EC 1.4.3.5
  pyridoxamine 5'-phosphate + O2 + H2O = pyridoxal 5'-phosphate + H2O2 + NH4(+) [RHEA:15817]
  pyridoxine 5'-phosphate + O2 = pyridoxal 5'-phosphate + H2O2 [RHEA:15149]
  Cofactors: FMN
  Function: Catalyzes the oxidation of either pyridoxine 5'-phosphate (PNP) or pyridoxamine 5'-phosphate (PMP) into pyridoxal 5'-phosphate (PLP).
  Evidence for the pathway: by sequence model
